Pathway figure: HIF-mediated gene expression in metabolic reprogramming
Paper: The Redox Theory of Development. Jason M. Hansen, et al. Antioxid Redox Signal.  April 1, 2020;32(10):715-740. PMC7047088, F3
Automatic matches of the figure's words to Homo sapiens gene names (unchecked): CA9, HK1, HK2, LDHA, MXI1, BNIP3, BNIP3L, PFKFB4, PFKFB3, PFKFB1, PFKFB2, PFKL, PDK1, ALDOA, LONP1, ALDOC, TKT, TPI1, GAPDH, TKTL2, PGK1, ENO1, ETS1, CITED2, ID2

Caption: HIF-mediated gene expression in metabolic reprogramming. (A) Metabolic reprogramming during embryogenesis results in a shift in bioenergetic metabolism (ATP demand away from mitochondria OXPHOS to a dependence on glucose utilization through glycolysis pathways). These reprogramming changes are driven by physical isolation from atmospheric O2 and the resultant activation of heterodimeric O2-sensing bHLH-PAS nuclear transcription factors belonging to the family of HIFs. During conditions of normoxia, O2 is able to bind to the enzyme prolyl hydroxylase (PHD), which then hydroxylates HIF-1α at two positions, allowing the binding of von Hippel–Lindau tumor suppressor protein (VHL) and activation of ubiquitin-mediated HIF-1α protein degradation. This action prevents HIF-mediated gene expression by removing the transcription factor from the cytosol. Under conditions of hypoxia, HIF-1α is allowed to accumulate and it is translocated to the nucleus where it combines with its heterodimerization partner, HIF-1β/ARNT, and binds to the HRE (5′-ACGTG-3′) to induce the expression of hundreds of genes. (B) The metabolic reprogramming that occurs in developing cells and tissues in response to moderate/severe hypoxia allows the developing conceptus to thrive in normally hostile conditions. Induced expression of HIF target genes (shown in orange/red fonts) shows that the transition to glycolysis dominated bioenergetics along with several other beneficial consequences. With metabolic reprogramming comes increases in glucose uptake/transport, upregulation of all 10 enzymes in the glycolysis pathway, increased pentose phosphate pathway activity and NADPH synthesis, inhibition of TCA cycle and mitochondrial ETC function, altered transcriptional controls, and the modulation of many other pathways, including hexosamine biosynthesis, phospholipid biosynthesis, nucleotide synthesis, and one-carbon metabolism. This representation of HIF-upregulated genes in metabolic reprogramming is not complete and should not be viewed as a comprehensive list [Figure based, in part, from Dengler et al. ()]. ARNT, aryl hydrocarbon receptor nuclear translocator; bHLH, basic helix loop helix; ETC, electron transport chain; HIF, hypoxia-inducible factor; HRE, hypoxia response element; OXPHOS, oxidative phosphorylation; PAS, Per-Arnt-Sim; PHD, prolyl hydroxylase. Color images are available online.
